# NuA4/Tip60 HAT complex 4

Organism: Homo sapiens

## Subunits
Actin-like protein 6A (ACTL6A, UniProt O96019). Involved in transcriptional activation and repression of select genes by chromatin remodeling (alteration of DNA-nucleosome topology). Required for maximal ATPase activity of SMARCA4/BRG1/BAF190A and for association of the SMARCA4/BRG1/BAF190A containing remodeling complex BAF with chromatin/nuclear matrix. Belongs to the neural progenitors-specific chromatin remodeling complex (npBAF complex) and is required for the proliferation of neural progenitors. During neural development a switch from a stem/progenitor to a post-mitotic chromatin remodeling mechanism occurs as neurons exit the cell cycle and become committed to their adult state. The transition from proliferating neural stem/progenitor cells to post-mitotic neurons requires a switch in subunit composition of the npBAF and nBAF complexes. As neural progenitors exit mitosis and differentiate into neurons, npBAF complexes which contain ACTL6A/BAF53A and PHF10/BAF45A, are exchanged for homologous alternative ACTL6B/BAF53B and DPF1/BAF45B or DPF3/BAF45C subunits in neuron-specific complexes (nBAF). The npBAF complex is essential for the self-renewal/proliferative capacity of the multipotent neural stem cells. The nBAF complex along with CREST plays a role regulating the activity of genes essential for dendrite growth (By similarity). Component of the NuA4 histone acetyltransferase (HAT) complex which is involved in transcriptional activation of select genes principally by acetylation of nucleosomal histones H4 and H2A. This modification may both alter nucleosome - DNA interactions and promote interaction of the modified histones with other proteins which positively regulate transcription. This complex may be required for the activation of transcriptional programs associated with oncogene and proto-oncogene mediated growth induction, tumor suppressor mediated growth arrest and replicative senescence, apoptosis, and DNA repair. NuA4 may also play a direct role in DNA repair when recruited to sites of DNA damage. Putative core component of the chromatin remodeling INO80 complex which is involved in transcriptional regulation, DNA replication and probably DNA repair.
Bromodomain-containing protein 8 (BRD8, UniProt Q9H0E9). May act as a coactivator during transcriptional activation by hormone-activated nuclear receptors (NR). Isoform 2 stimulates transcriptional activation by AR/DHTR, ESR1/NR3A1, RXRA/NR2B1 and THRB/ERBA2. At least isoform 1 and isoform 2 are components of the NuA4 histone acetyltransferase (HAT) complex which is involved in transcriptional activation of select genes principally by acetylation of nucleosomal histones H4 and H2A. This modification may both alter nucleosome - DNA interactions and promote interaction of the modified histones with other proteins which positively regulate transcription. This complex may be required for the activation of transcriptional programs associated with oncogene and proto-oncogene mediated growth induction, tumor suppressor mediated growth arrest and replicative senescence, apoptosis, and DNA repair. NuA4 may also play a direct role in DNA repair when recruited to sites of DNA damage. Component of a SWR1-like complex that specifically mediates the removal of histone H2A.Z/H2AFZ from the nucleosome.
Chromatin modification-related protein MEAF6 (MEAF6, UniProt Q9HAF1). Component of the NuA4 histone acetyltransferase complex which is involved in transcriptional activation of select genes principally by acetylation of nucleosomal histone H4 and H2A. This modification may both alter nucleosome - DNA interactions and promote interaction of the modified histones with other proteins which positively regulate transcription. Component of the HBO1 complex which has a histone H4-specific acetyltransferase activity, a reduced activity toward histone H3 and is responsible for the bulk of histone H4 acetylation in vivo. Component of the MOZ/MORF complex which has a histone H3 acetyltransferase activity.
DNA methyltransferase 1-associated protein 1 (DMAP1, UniProt Q9NPF5). Involved in transcription repression and activation. Its interaction with HDAC2 may provide a mechanism for histone deacetylation in heterochromatin following replication of DNA at late firing origins. Can also repress transcription independently of histone deacetylase activity. May specifically potentiate DAXX-mediated repression of glucocorticoid receptor-dependent transcription. Component of the NuA4 histone acetyltransferase (HAT) complex which is involved in transcriptional activation of select genes principally by acetylation of nucleosomal histones H4 and H2A. This modification may both alter nucleosome - DNA interactions and promote interaction of the modified histones with other proteins which positively regulate transcription. This complex may be required for the activation of transcriptional programs associated with oncogene and proto-oncogene mediated growth induction, tumor suppressor mediated growth arrest and replicative senescence, apoptosis, and DNA repair. NuA4 may also play a direct role in DNA repair when recruited to sites of DNA damage. Participates in the nuclear localization of URI1 and increases its transcriptional corepressor activity.
E1A-binding protein p400 (EP400, UniProt Q96L91), EC 3.6.4.-. Component of the NuA4 histone acetyltransferase complex which is involved in transcriptional activation of select genes principally by acetylation of nucleosomal histones H4 and H2A. This modification may both alter nucleosome - DNA interactions and promote interaction of the modified histones with other proteins which positively regulate transcription. May be required for transcriptional activation of E2F1 and MYC target genes during cellular proliferation. The NuA4 complex ATPase and helicase activities seem to be, at least in part, contributed by the association of RUVBL1 and RUVBL2 with EP400. May regulate ZNF42 transcription activity. Component of a SWR1-like complex that specifically mediates the removal of histone H2A.Z/H2AFZ from the nucleosome.
Enhancer of polycomb homolog 1 (EPC1, UniProt Q9H2F5). Component of the NuA4 histone acetyltransferase (HAT) complex which is involved in transcriptional activation of select genes principally by acetylation of nucleosomal histones H4 and H2A. This modification may both alter nucleosome - DNA interactions and promote interaction of the modified histones with other proteins which positively regulate transcription. This complex may be required for the activation of transcriptional programs associated with oncogene and proto-oncogene mediated growth induction, tumor suppressor mediated growth arrest and replicative senescence, apoptosis, and DNA repair. NuA4 may also play a direct role in DNA repair when directly recruited to sites of DNA damage.
Enhancer of polycomb homolog 2 (EPC2, UniProt Q52LR7). May play a role in transcription or DNA repair.
Histone acetyltransferase KAT5 (KAT5, UniProt Q92993), EC 2.3.1.48. Catalytic subunit of the NuA4 histone acetyltransferase complex which is involved in transcriptional activation of select genes principally by acetylation of nucleosomal histones H4 and H2A. This modification may both alter nucleosome-DNA interactions and promote interaction of the modified histones with other proteins which positively regulate transcription. This complex may be required for the activation of transcriptional programs associated with oncogene and proto-oncogene mediated growth induction, tumor suppressor mediated growth arrest and replicative senescence, apoptosis, and DNA repair. NuA4 may also play a direct role in DNA repair when recruited to sites of DNA damage. Directly acetylates and activates ATM. In case of HIV-1 infection, interaction with the viral Tat protein leads to KAT5 polyubiquitination and targets it to degradation.
Inhibitor of growth protein 3 (ING3, UniProt Q9NXR8). Component of the NuA4 histone acetyltransferase (HAT) complex which is involved in transcriptional activation of select genes principally by acetylation of nucleosomal histones H4 and H2A. This modification may both alter nucleosome - DNA interactions and promote interaction of the modified histones with other proteins which positively regulate transcription. This complex may be required for the activation of transcriptional programs associated with oncogene and proto-oncogene mediated growth induction, tumor suppressor mediated growth arrest and replicative senescence, apoptosis, and DNA repair. NuA4 may also play a direct role in DNA repair when directly recruited to sites of DNA damage. Component of a SWR1-like complex that specifically mediates the removal of histone H2A.Z/H2AFZ from the nucleosome.
Mortality factor 4-like protein 1 (MORF4L1, UniProt Q9UBU8). Component of the NuA4 histone acetyltransferase (HAT) complex which is involved in transcriptional activation of select genes principally by acetylation of nucleosomal histones H4 and H2A. This modification may both alter nucleosome - DNA interactions and promote interaction of the modified histones with other proteins which positively regulate transcription. This complex may be required for the activation of transcriptional programs associated with oncogene and proto-oncogene mediated growth induction, tumor suppressor mediated growth arrest and replicative senescence, apoptosis, and DNA repair. The NuA4 complex ATPase and helicase activities seem to be, at least in part, contributed by the association of RUVBL1 and RUVBL2 with EP400. NuA4 may also play a direct role in DNA repair when directly recruited to sites of DNA damage. Also component of the mSin3A complex which acts to repress transcription by deacetylation of nucleosomal histones. Required for homologous recombination repair (HRR) and resistance to mitomycin C (MMC). Involved in the localization of PALB2, BRCA2 and RAD51, but not BRCA1, to DNA-damage foci.
RuvB-like 1 (RUVBL1, UniProt Q9Y265), EC 3.6.4.12. Possesses single-stranded DNA-stimulated ATPase and ATP-dependent DNA helicase (3' to 5') activity; hexamerization is thought to be critical for ATP hydrolysis and adjacent subunits in the ring-like structure contribute to the ATPase activity. Component of the NuA4 histone acetyltransferase complex which is involved in transcriptional activation of select genes principally by acetylation of nucleosomal histones H4 and H2A. This modification may both alter nucleosome - DNA interactions and promote interaction of the modified histones with other proteins which positively regulate transcription. This complex may be required for the activation of transcriptional programs associated with oncogene and proto-oncogene mediated growth induction, tumor suppressor mediated growth arrest and replicative senescence, apoptosis, and DNA repair. The NuA4 complex ATPase and helicase activities seem to be, at least in part, contributed by the association of RUVBL1 and RUVBL2 with EP400. NuA4 may also play a direct role in DNA repair when recruited to sites of DNA damage. Proposed core component of the chromatin remodeling INO80 complex which is involved in transcriptional regulation, DNA replication and probably DNA repair. Plays an essential role in oncogenic transformation by MYC and also modulates transcriptional activation by the LEF1/TCF1-CTNNB1 complex. Essential for cell proliferation. May be able to bind plasminogen at cell surface and enhance plasminogen activation.
RuvB-like 2 (RUVBL2, UniProt Q9Y230), EC 3.6.4.12. Possesses single-stranded DNA-stimulated ATPase and ATP-dependent DNA helicase (5' to 3') activity; hexamerization is thought to be critical for ATP hydrolysis and adjacent subunits in the ring-like structure contribute to the ATPase activity. Component of the NuA4 histone acetyltransferase complex which is involved in transcriptional activation of select genes principally by acetylation of nucleosomal histones H4 and H2A. This modification may both alter nucleosome - DNA interactions and promote interaction of the modified histones with other proteins which positively regulate transcription. This complex may be required for the activation of transcriptional programs associated with oncogene and proto-oncogene mediated growth induction, tumor suppressor mediated growth arrest and replicative senescence, apoptosis, and DNA repair. The NuA4 complex ATPase and helicase activities seem to be, at least in part, contributed by the association of RUVBL1 and RUVBL2 with EP400. NuA4 may also play a direct role in DNA repair when recruited to sites of DNA damage. Proposed core component of the chromatin remodeling INO80 complex which is involved in transcriptional regulation, DNA replication and probably DNA repair. Plays an essential role in oncogenic transformation by MYC and also modulates transcriptional activation by the LEF1/TCF1-CTNNB1 complex. May also inhibit the transcriptional activity of ATF2.
Transformation/transcription domain-associated protein (TRRAP, UniProt Q9Y4A5). Adapter protein, which is found in various multiprotein chromatin complexes with histone acetyltransferase activity (HAT), which gives a specific tag for epigenetic transcription activation. Component of the NuA4 histone acetyltransferase complex which is responsible for acetylation of nucleosomal histones H4 and H2A. Plays a central role in MYC transcription activation, and also participates in cell transformation by MYC. Required for p53/TP53-, E2F1- and E2F4-mediated transcription activation. Also involved in transcription activation mediated by the adenovirus E1A, a viral oncoprotein that deregulates transcription of key genes. Probably acts by linking transcription factors such as E1A, MYC or E2F1 to HAT complexes such as STAGA thereby allowing transcription activation. Probably not required in the steps following histone acetylation in processes of transcription activation. May be required for the mitotic checkpoint and normal cell cycle progression. Component of a SWR1-like complex that specifically mediates the removal of histone H2A.Z/H2AFZ from the nucleosome.
YEATS domain-containing protein 4 (YEATS4, UniProt O95619). Component of the NuA4 histone acetyltransferase (HAT) complex which is involved in transcriptional activation of select genes principally by acetylation of nucleosomal histones H4 and H2A. This modification may both alter nucleosome - DNA interactions and promote interaction of the modified histones with other proteins which positively regulate transcription. This complex may be required for the activation of transcriptional programs associated with oncogene and proto-oncogene mediated growth induction, tumor suppressor mediated growth arrest and replicative senescence, apoptosis, and DNA repair. NuA4 may also play a direct role in DNA repair when recruited to sites of DNA damage.